MNXR155705: reaction in the MetaNetX namespace

Reaction: Decanoic acid + 4 FAD + ATP + 5 CoA + 4 NAD(+) = 4 NADH + 5 acetyl-CoA + 4 FADH2 + diphosphate + AMP
Not balanced or not checked.

The same reaction in each source database:
- BiGG DECACID: 5 Acetyl-CoA + AMP C10H12N5O7P + 4 Flavin adenine dinucleotide reduced + 4 Nicotinamide adenine dinucleotide - reduced + Diphosphate = ATP C10H12N5O13P3 + 5 Coenzyme A + 4 Flavin adenine dinucleotide oxidized + 4 Nicotinamide adenine dinucleotide + Decanoic acid
